MNXR156283: CDP-ethanolamine: diacylglycerol ethanolamine phosphotransferase (18:0/18:0)

Reaction: CMP (MNXM1103302) + H(+) (MNXM1) + 1,2-distearoylphosphatidylethanolamine (MNXM733922) = CDP-ethanolamine (MNXM1103456) + 1,2-dioctadecanoylglycerol (MNXM4217)
Mass and charge balanced.
Compounds:
- CMP (MNXM1103302; chebi:60377), C9H12N3O8P, charge -2, SMILES NC1=NC(=O)N([C@@H]2O[C@H](COP(=O)([O-])[O-])[C@@H](O)[C@H]2O)C=C1
- H(+) (MNXM1; mnx:PROTON), H, charge 1, SMILES [H+]
- 1,2-distearoylphosphatidylethanolamine (MNXM733922; chebi:47764), C41H82NO8P, charge 0, SMILES CCCCCCCCCCCCCCCCCC(=O)OCC(COP(=O)(O)OCCN)OC(=O)CCCCCCCCCCCCCCCCC
- CDP-ethanolamine (MNXM1103456; chebi:57876), C11H19N4O11P2, charge -1, SMILES NC1=NC(=O)N([C@@H]2O[C@H](COP(=O)([O-])OP(=O)([O-])OCC[NH3+])[C@@H](O)[C@H]2O)C=C1
- 1,2-dioctadecanoylglycerol (MNXM4217; chebi:234601), C39H76O5, charge 0, SMILES CCCCCCCCCCCCCCCCCC(=O)OCC(CO)OC(=O)CCCCCCCCCCCCCCCCC

The same reaction in each source database:
- BiGG ETHAPT_STC_STC_c (CDP-ethanolamine: diacylglycerol ethanolamine phosphotransferase (18:0/18:0)): CMP C9H12N3O8P + H+ + Phosphatidylethanolamine (dioctadecanoyl, n-C18:0) = 1,2-Diacyl-sn-glycerol (dioctadecanoyl, n-C18:0) + CDPethanolamine C11H19N4O11P2
